Relations of Homo sapiens OIT3 in Comparative Toxicogenomics Database, through Pathway Commons
Pathway Commons computed the links between genes from records about chemicals. Many just mean that two genes share a chemical or a treatment in the cited papers.

OIT3 is affected by CGP 52608 [PMID 28238834]; Resveratrol [PMID 23557933]; aristolochic acid A [PMID 33212167]; atrazine [PMID 18585445]; benzo[a]pyrene [PMID 22316170, 27901495, 34015484]; bisphenol A [PMID 31601247, 33376534]; fulvestrant [PMID 31601247]; paracetamol [PMID 21420995]; triclosan [PMID 30510588]; valproic acid [PMID 25979313].
OIT3 is in a complex with RORA.